RHEA:38099: phytyl phosphate + a ribonucleoside 5'-triphosphate = phytyl diphosphate + a ribonucleoside 5'-diphosphate

Left side:
- phytyl phosphate [phytyl phosphate(2−)]: CHEBI:75483; formula C20H39O4P, charge -2; SMILES C/C(=C\COP(=O)([O-])[O-])CCC[C@H](C)CCC[C@H](C)CCCC(C)C
- a ribonucleoside 5'-triphosphate [nucleoside 5'-triphoshate(4−)]: CHEBI:61557; formula C5H8O13P3R, charge -4; SMILES *[C@@H]1O[C@H](COP(=O)([O-])OP(=O)([O-])OP(=O)([O-])[O-])[C@@H](O)[C@H]1O
Right side:
- phytyl diphosphate [phytyl diphosphate(3−)]: CHEBI:75434; formula C20H39O7P2, charge -3; SMILES C/C(=C\COP(=O)([O-])OP(=O)([O-])[O-])CCC[C@H](C)CCC[C@H](C)CCCC(C)C
- a ribonucleoside 5'-diphosphate [nucleoside 5'-diphosphate(3−)]: CHEBI:57930; formula C5H8O10P2R, charge -3; SMILES *[C@@H]1O[C@H](COP(=O)([O-])OP(=O)([O-])[O-])[C@@H](O)[C@H]1O
Reaction SMILES (left to right): C/C(=C\COP(=O)([O-])[O-])CCC[C@H](C)CCC[C@H](C)CCCC(C)C.*[C@@H]1O[C@H](COP(=O)([O-])OP(=O)([O-])OP(=O)([O-])[O-])[C@@H](O)[C@H]1O>>C/C(=C\COP(=O)([O-])OP(=O)([O-])[O-])CCC[C@H](C)CCC[C@H](C)CCCC(C)C.*[C@@H]1O[C@H](COP(=O)([O-])OP(=O)([O-])[O-])[C@@H](O)[C@H]1O
Status: approved, chemically balanced.
Gene Ontology function: GO:0102763 phytyl-P kinase activity
Cross-references: MetaCyc RXN-7763
General form of 1 reaction(s):
- phytyl phosphate + CTP = phytyl diphosphate + CDP (RHEA:49276)

Enzymes curated in Swiss-Prot (1 proteins, 1 organisms):
- Arabidopsis thaliana (Mouse-ear cress): VTE6, Protein VTE6, chloroplastic (Q9SYM0; physiological direction left-to-right; experimental; PMID:26452599)

Literature: PMID:26452599, PMID:16306049
